Alternate Carbon Metabolism in Escherichia coli O157:H7 str. Sakai
Subsystem of iECs_1301, a genome-scale metabolic model of Escherichia coli O157:H7 str. Sakai. It holds 174 reactions and 148 genes.

1. 3-hydroxycinnamate hydroxylase (3HCINNMH), EC 1.14.13.127
   3-hydroxycinnamic acid + H+ + NADH + O2 -> 2,3-dihydroxicinnamic acid + H2O + NAD+  (cytosol)
   Genes: ECs0402

2. 2,3-dihydroxycinnamate 1,2-dioxygenase (DHCINDO), EC 1.13.11.16
   2,3-dihydroxicinnamic acid + O2 -> H+ + 2-hydroxy-6-ketononatrienedioate  (cytosol)
   Genes: ECs0403

3. 2-hydroxy-6-ketononotrienedioate hydrolase (HKNTDH), EC 3.7.1.14
   H2O + 2-hydroxy-6-ketononatrienedioate -> Fumarate + H+ + 2-Oxopent-4-enoate  (cytosol)
   Genes: ECs0404

4. 2-oxopent-4-enoate hydratase (OP4ENH), EC 4.2.1.80
   H2O + 2-Oxopent-4-enoate -> 4-Hydroxy-2-oxopentanoate  (cytosol)
   Genes: ECs0405

5. 4-hydroxy-2-oxopentanoate aldolase (HOPNTAL), EC 4.1.3.39, 4.1.2.n4
   4-Hydroxy-2-oxopentanoate -> Acetaldehyde + Pyruvate  (cytosol)
   Genes: ECs0407

6. Aldehyde dehydrogenase (acetaldehyde, NAD) (ALDD2x), EC 1.2.1.3, 1.2.1.5
   Acetaldehyde + H2O + NAD+ -> Acetate + 2 H+ + NADH  (cytosol)
   Genes: ECs1877

7. Aldehyde dehydrogenase (acetaldehyde, NADP) (ALDD2y), EC 1.2.1.4, 1.2.1.-, 1.2.1.5
   Acetaldehyde + H2O + NADP+ -> Acetate + 2 H+ + NADPH  (cytosol)
   Genes: ECs4464

8. Methylisocitrate lyase (MCITL2), EC 4.1.3.30
   Methylisocitrate <-> Pyruvate + Succinate  (cytosol)
   Genes: ECs0385

9. 2-dehydro-3-deoxy-6-phosphogalactonate aldolase (DDPGALA), EC 4.1.2.21, 4.1.2.55
   2-Dehydro-3-deoxy-D-galactonate 6-phosphate <-> Glyceraldehyde 3-phosphate + Pyruvate  (cytosol)

10. Tagatose-bisphosphate aldolase (TGBPA), EC 4.1.2.40
   D-Tagatose 1,6-biphosphate <-> Dihydroxyacetone phosphate + Glyceraldehyde 3-phosphate  (cytosol)
   Genes: (ECs4010 and ECs4017) or (ECs2898 and ECs2899)

11. Glycerol-3-phosphate dehydrogenase (NADP) (G3PD2), EC 1.1.1.94
   Glycerol 3-phosphate + NADP+ <-> Dihydroxyacetone phosphate + H+ + NADPH  (cytosol)
   Genes: ECs4486

12. L-fuculose 1-phosphate aldolase (FCLPA), EC 4.1.2.17
   L-Fuculose 1-phosphate <-> Dihydroxyacetone phosphate + L-Lactaldehyde  (cytosol)
   Genes: ECs3660

13. Rhamnulose-1-phosphate aldolase (RMPA), EC 4.1.2.19
   L-Rhamnulose 1-phosphate <-> Dihydroxyacetone phosphate + L-Lactaldehyde  (cytosol)
   Genes: ECs4829

14. Lactaldehyde dehydrogenase (LCADi), EC 1.2.1.22
   H2O + L-Lactaldehyde + NAD+ -> 2 H+ + L-Lactate + NADH  (cytosol)
   Genes: ECs2021

15. Lacaldehyde reductase (S-propane-1,2-diol forming) (LCARS), EC 1.1.1.77
   H+ + L-Lactaldehyde + NADH <-> (S)-Propane-1,2-diol + NAD+  (cytosol)
   Genes: ECs3659

16. Propanoyl-CoA: succinate CoA-transferase (PPCSCT), EC 2.8.3.1
   Propanoyl-CoA + Succinate -> Propionate (n-C3:0) + Succinyl-CoA  (cytosol)
   Genes: ECs3790

17. Acetate-CoA ligase (ADP-forming) (ACCOAL), EC 6.2.1.13
   ATP + CoA + Propionate (n-C3:0) -> ADP + Phosphate + Propanoyl-CoA  (cytosol)
   Genes: ECs5051

18. 2-methylcitrate synthase (MCITS), EC 2.3.3.5
   H2O + Oxaloacetate + Propanoyl-CoA -> 2-Methylcitrate + CoA + H+  (cytosol)
   Genes: ECs0386

19. 2-methylcitrate dehydratase (MCITD), EC 4.2.1.79
   2-Methylcitrate -> Cis-2-Methylaconitate + H2O  (cytosol)
   Genes: ECs0387

20. 2-methylisocitrate dehydratase (MICITDr), EC 4.2.1.99
   Cis-2-Methylaconitate + H2O <-> Methylisocitrate  (cytosol)
   Genes: ECs0122

21. Phosphate acetyltransferase (PTA2), EC 2.3.1.8, 2.3.1.222
   Phosphate + Propanoyl-CoA -> CoA + Propanoyl phosphate  (cytosol)
   Genes: ECs3181

22. Propionate kinase (PPAKr), EC 2.7.2.15
   ADP + Propanoyl phosphate <-> ATP + Propionate (n-C3:0)  (cytosol)
   Genes: ECs3995

23. Methylmalonyl-CoA mutase (MMM)
   Succinyl-CoA -> (S)-Methylmalonyl-CoA  (cytosol)
   Genes: ECs3787

24. Methylmalonyl-CoA decarboxylase (MMCD), EC 4.1.1.9, 4.1.1.41
   H+ + (S)-Methylmalonyl-CoA -> CO2 + Propanoyl-CoA  (cytosol)
   Genes: ECs3789

25. Methylmalonyl-CoA mutase (MMM2), EC 5.4.99.2
   Succinyl-CoA -> (R)-Methylmalonyl-CoA  (cytosol)
   Genes: ECs3787

26. 3-(3-hydroxy-phenyl)propionate hydroxylase (3HPPPNH), EC 1.14.13.127
   3-(3-hydroxy-phenyl)propionate + H+ + NADH + O2 -> 3-(2,3-Dihydroxyphenyl)propanoate + H2O + NAD+  (cytosol)
   Genes: ECs0402

27. 2,3-dihydroxypheylpropionate 1,2-dioxygenase (HPPPNDO), EC 1.13.11.16
   3-(2,3-Dihydroxyphenyl)propanoate + O2 -> H+ + 2-Hydroxy-6-oxonona-2,4-diene-1,9-dioate  (cytosol)
   Genes: ECs0403

28. 2-hydroxy-6-ketonona-2,4-dienedioic acid hydrolase (HKNDDH), EC 3.7.1.14
   H2O + 2-Hydroxy-6-oxonona-2,4-diene-1,9-dioate -> H+ + 2-Oxopent-4-enoate + Succinate  (cytosol)
   Genes: ECs0404

29. Arabinose-5-phosphate isomerase (A5PISO), EC 5.3.1.13
   D-Ribulose 5-phosphate <-> D-Arabinose 5-phosphate  (cytosol)
   Genes: ECs4076 or ECs3564

30. N-acetylmuramate 6-phosphate hydrolase (ACM6PH), EC 4.2.1.126
   N-acetylmuramate 6-phosphate + H2O -> N-Acetyl-D-glucosamine 6-phosphate + D-Lactate  (cytosol)
   Genes: ECs3299

31. N-acetylglucosamine-6-phosphate deacetylase (AGDC), EC 3.5.1.25
   N-Acetyl-D-glucosamine 6-phosphate + H2O -> Acetate + D-Glucosamine 6-phosphate  (cytosol)
   Genes: ECs0707

32. Glucosamine-6-phosphate deaminase (G6PDA), EC 3.5.99.6
   D-Glucosamine 6-phosphate + H2O -> D-Fructose 6-phosphate + Ammonium  (cytosol)
   Genes: ECs0708

33. D-fructose 6-phosphate phosphatase (F6PP)
   D-Fructose 6-phosphate + H2O -> D-Fructose + Phosphate  (cytosol)
   Genes: ECs0899

34. Hexokinase (D-fructose:ATP) (HEX7), EC 2.7.1.1, 2.7.1.4
   ATP + D-Fructose -> ADP + D-Fructose 6-phosphate + H+  (cytosol)
   Genes: ECs0444

35. Mannose-6-phosphate isomerase (MAN6PI), EC 5.3.1.8
   D-Mannose 6-phosphate <-> D-Fructose 6-phosphate  (cytosol)
   Genes: ECs2319

36. Mannitol-1-phosphate 5-dehydrogenase (M1PD), EC 1.1.1.17
   D-Mannitol 1-phosphate + NAD+ <-> D-Fructose 6-phosphate + H+ + NADH  (cytosol)
   Genes: ECs4476

37. Sorbitol-6-phosphate dehydrogenase (SBTPD), EC 1.1.1.140
   NAD+ + D-Sorbitol 6-phosphate <-> D-Fructose 6-phosphate + H+ + NADH  (cytosol)
   Genes: ECs3561

38. Xylose isomerase (XYLI2), EC 5.3.1.5
   D-Glucose <-> D-Fructose  (cytosol)
   Genes: ECs4448

39. N-acetylmannosamine 6-phosphate epimerase (AMANAPEr), EC 5.1.3.9
   N-Acetyl-D-mannosamine 6-phosphate <-> N-Acetyl-D-glucosamine 6-phosphate  (cytosol)
   Genes: ECs4096

40. Alpha-amylase (AAMYL)
   1,4-alpha-D-glucan -> Maltohexaose  (cytosol)
   Genes: ECs2666

41. Amylomaltase (maltohexaose) (AMALT4), EC 2.4.1.25
   Maltose + Maltohexaose -> D-Glucose + Maltoheptaose  (cytosol)
   Genes: ECs4258

42. D-glucose O-acetyltransferase (GLCATr), EC 2.3.1.79
   Acetyl-CoA + D-Glucose <-> 6-Acetyl-D-glucose + CoA  (cytosol)
   Genes: ECs0512

43. Maltodextrin glucosidase (maltoheptaose) (MLTG5), EC 3.2.1.20
   H2O + Maltoheptaose -> D-Glucose + Maltohexaose  (cytosol)
   Genes: ECs0453

44. Maltodextrin glucosidase (maltohexaose) (MLTG4), EC 3.2.1.20
   H2O + Maltohexaose -> D-Glucose + Maltopentaose  (cytosol)
   Genes: ECs0453

45. Amylomaltase (maltopentaose) (AMALT3), EC 2.4.1.25
   Maltose + Maltopentaose -> D-Glucose + Maltohexaose  (cytosol)
   Genes: ECs4258

46. Maltodextrin phosphorylase (maltohexaose) (MLTP2), EC 2.4.1.1
   Maltohexaose + Phosphate <-> D-Glucose 1-phosphate + Maltopentaose  (cytosol)
   Genes: ECs4259

47. Maltodextrin phosphorylase (maltopentaose) (MLTP1), EC 2.4.1.1
   Maltopentaose + Phosphate <-> D-Glucose 1-phosphate + Maltotetraose  (cytosol)
   Genes: ECs4259

48. Maltodextrin phosphorylase (maltoheptaose) (MLTP3), EC 2.4.1.1
   Maltoheptaose + Phosphate <-> D-Glucose 1-phosphate + Maltohexaose  (cytosol)
   Genes: ECs4259

49. Phosphoglucomutase (PGMT), EC 5.4.2.2, 5.4.2.8, 5.4.2.5
   D-Glucose 1-phosphate <-> D-Glucose 6-phosphate  (cytosol)
   Genes: ECs3552 or ECs0719

50. Fructoselysine phosphate deglycase (FRULYSDG)
   Fructoselysine Phosphate + H2O <-> D-Glucose 6-phosphate + L-Lysine  (cytosol)
   Genes: ECs4222

51. Alpha,alpha-trehalose-phosphate synthase (UDP-forming) (TRE6PS), EC 2.4.1.15
   D-Glucose 6-phosphate + UDPglucose -> H+ + Alpha,alpha'-Trehalose 6-phosphate + UDP  (cytosol)
   Genes: ECs2604

52. Trehalose-6-phosphate hydrolase (TRE6PH), EC 3.2.1.93, 3.2.1.122
   H2O + Alpha,alpha'-Trehalose 6-phosphate -> D-Glucose 6-phosphate + D-Glucose  (cytosol)
   Genes: ECs5216

53. Trehalose-phosphatase (TRE6PP), EC 3.1.3.12
   H2O + Alpha,alpha'-Trehalose 6-phosphate -> Phosphate + Trehalose  (cytosol)
   Genes: ECs2605

54. Alpha,alpha-trehalase (TREH), EC 3.2.1.28
   H2O + Trehalose -> 2 D-Glucose  (cytosol)
   Genes: ECs4399

55. UDPglucose--hexose-1-phosphate uridylyltransferase (UGLT), EC 2.7.7.12
   Alpha-D-Galactose 1-phosphate + UDPglucose <-> D-Glucose 1-phosphate + UDPgalactose  (cytosol)
   Genes: ECs0786

56. UDPglucose 4-epimerase (UDPG4E), EC 5.1.3.2
   UDPglucose <-> UDPgalactose  (cytosol)
   Genes: ECs0787

57. Amylomaltase (maltotetraose) (AMALT2), EC 2.4.1.25
   Maltose + Maltotetraose -> D-Glucose + Maltopentaose  (cytosol)
   Genes: ECs4258

58. Maltodextrin glucosidase (maltopentaose) (MLTG3), EC 3.2.1.20, 3.2.1.74
   H2O + Maltopentaose -> D-Glucose + Maltotetraose  (cytosol)
   Genes: ECs0453

59. Maltodextrin glucosidase (maltotetraose) (MLTG2)
   H2O + Maltotetraose -> D-Glucose + Maltotriose  (cytosol)
   Genes: ECs0453

60. Amylomaltase (maltotriose) (AMALT1), EC 2.4.1.25
   Maltose + Maltotriose -> D-Glucose + Maltotetraose  (cytosol)
   Genes: ECs4258

61. Maltodextrin glucosidase (maltotriose) (MLTG1), EC 3.2.1.20
   H2O + Maltotriose -> D-Glucose + Maltose  (cytosol)
   Genes: ECs0453

62. Maltose O-acetyltransferase (MALTATr), EC 2.3.1.79
   Acetyl-CoA + Maltose <-> Acetyl-maltose + CoA  (cytosol)
   Genes: ECs0512

63. Alpha-amylase (periplasm) (AAMYLpp)
   1,4-alpha-D-glucan -> Maltohexaose  (periplasm)
   Genes: ECs4454

64. Arbutin 6-phosphate glucohydrolase (AB6PGH), EC 3.2.1.86
   Arbutin 6-phosphate + H2O -> D-Glucose 6-phosphate + Hydroquinone  (cytosol)
   Genes: ECs3773

65. N-Acetylneuraminate lyase (ACNML), EC 4.1.3.3
   N-Acetylneuraminate -> N-Acetyl-D-mannosamine + Pyruvate  (cytosol)
   Genes: ECs4098

66. N-acetyl-D-mannosamine kinase (AMANK), EC 2.7.1.60
   N-Acetyl-D-mannosamine + ATP -> N-Acetyl-D-mannosamine 6-phosphate + ADP + H+  (cytosol)
   Genes: ECs4095

67. Adenosine hydrolase (ADNUC), EC 3.2.2.8, 3.2.2.7, 3.2.2.1
   Adenosine + H2O -> Adenine + D-Ribose  (cytosol)
   Genes: ECs0033

68. Ribokinase (RBK), EC 2.7.1.15
   ATP + D-Ribose -> ADP + H+ + Alpha-D-Ribose 5-phosphate  (cytosol)
   Genes: ECs4694

69. Phosphopentomutase (PPM), EC 5.4.2.7, 5.4.2.2
   Alpha-D-Ribose 1-phosphate <-> Alpha-D-Ribose 5-phosphate  (cytosol)
   Genes: ECs5342

70. Ribose 5-phosphate phosphatase (R5PP)
   H2O + Alpha-D-Ribose 5-phosphate -> Phosphate + D-Ribose  (cytosol)
   Genes: ECs0899

71. Alcohol dehydrogenase (glycerol) (ALCD19), EC 1.1.1.72, 1.1.1.21
   D-Glyceraldehyde + H+ + NADH <-> Glycerol + NAD+  (cytosol)
   Genes: ECs0411

72. Glycerol kinase (GLYK), EC 2.7.1.30
   ATP + Glycerol -> ADP + Glycerol 3-phosphate + H+  (cytosol)
   Genes: ECs4851

73. Glycerol-3-phosphatase (G3PT), EC 3.1.3.2, 3.1.3.21
   Glycerol 3-phosphate + H2O -> Glycerol + Phosphate  (cytosol)
   Genes: ECs0899

74. Glycerol dehydrogenase (GLYCDx), EC 1.1.1.6
   Glycerol + NAD+ -> Dihydroxyacetone + H+ + NADH  (cytosol)
   Genes: ECs4874

75. Dihydroxyacetone phosphotransferase (DHAPT), EC 2.7.1.121
   Dihydroxyacetone + Phosphoenolpyruvate -> Dihydroxyacetone phosphate + Pyruvate  (cytosol)
   Genes: ECs1705 and ECs1704 and ECs1703 and ECs3287 and ECs3288

76. Aldehyde dehydrogenase (propanal, NADP) (ALDD3y)
   H2O + NADP+ + Propanal -> 2 H+ + NADPH + Propionate (n-C3:0)  (cytosol)
   Genes: ECs4464

77. Aldehyde dehydrogenase (butanal, NAD) (ALDD4)
   Butanal + H2O + NAD+ -> Butyrate (n-C4:0) + 2 H+ + NADH  (cytosol)

78. Allantoate amidohydrolase (ALLTAMH), EC 3.5.3.9
   Allantoate + 2 H2O + 2 H+ -> CO2 + 2 Ammonium + (-)-Ureidoglycolate  (cytosol)
   Genes: ECs0578

79. Ureidoglycolate dehydrogenase (URDGLYCD), EC 1.1.1.154, 1.1.1.350
   NAD+ + (-)-Ureidoglycolate -> H+ + NADH + Oxalureate  (cytosol)
   Genes: ECs0579

80. Altronate hydrolase (ALTRH), EC 4.2.1.7
   D-Altronate -> 2-Dehydro-3-deoxy-D-gluconate + H2O  (cytosol)
   Genes: ECs3973

81. 2-dehydro-3-deoxygluconokinase (DDGLK), EC 2.7.1.45, 2.7.1.178
   2-Dehydro-3-deoxy-D-gluconate + ATP -> 2-Dehydro-3-deoxy-D-gluconate 6-phosphate + ADP + H+  (cytosol)
   Genes: ECs4406

82. L-arabinose isomerase (ARAI), EC 5.3.1.4, 5.3.1.5
   L-Arabinose <-> L-Ribulose  (cytosol)
   Genes: ECs0066

83. L-ribulokinase (L-ribulose) (RBK_L1), EC 2.7.1.16
   ATP + L-Ribulose -> ADP + H+ + L-Ribulose 5-phosphate  (cytosol)
   Genes: ECs0067

84. L-ribulose-phosphate 4-epimerase (RBP4E), EC 5.1.3.4
   L-Ribulose 5-phosphate <-> D-Xylulose 5-phosphate  (cytosol)
   Genes: ECs5174 or ECs0065

85. Cinnamate dioxygenase (CINNDO), EC 1.14.12.19
   Trans-Cinnamate + H+ + NADH + O2 -> Cis-3-(3-carboxyethenyl)-3,5-cyclohexadiene-1,2-diol + NAD+  (cytosol)
   Genes: ECs3404 and ECs3405 and ECs3406 and ECs3408

86. 2,3-dihydroxycinnamate dehydrogenase (DHCIND), EC 1.3.1.87
   Cis-3-(3-carboxyethenyl)-3,5-cyclohexadiene-1,2-diol + NAD+ -> 2,3-dihydroxicinnamic acid + H+ + NADH  (cytosol)
   Genes: ECs3407

87. L-ascorbate 6-phosphate lactonase (ASCBPL), EC 3.1.1.-
   L-ascorbate-6-phosphate + H2O -> 3-keto-L-gulonate-6-phosphate + H+  (cytosol)
   Genes: ECs5168

88. 3-keto-L-gulonate 6-phosphate decarboxylase (KG6PDC), EC 4.1.1.85
   3-keto-L-gulonate-6-phosphate + H+ -> CO2 + L-Xylulose 5-phosphate  (cytosol)
   Genes: ECs5172

89. L-xylulose 5-phosphate 3-epimerase (X5PL3E), EC 5.-.-.-, 5.1.3.22
   L-Xylulose 5-phosphate -> L-Ribulose 5-phosphate  (cytosol)
   Genes: ECs5173

90. Cytidine hydrolase (CYTDH), EC 3.2.2.3, 3.2.2.8
   Cytidine + H2O -> Cytosine + D-Ribose  (cytosol)
   Genes: ECs3054 or ECs0690 or ECs0033

91. 2,3-diaminopropionate amonnia lyase (DAPAL), EC 4.3.1.15
   2,3-diaminopropionate + H2O -> 2 Ammonium + Pyruvate  (cytosol)
   Genes: ECs3744

92. Diacetylchitobiose-6-phosphate hydrolase (DC6PH)
   Diacetylchitobiose-6-phosphate + H2O -> N-Acetyl-D-glucosamine 6-phosphate + N-Acetyl-D-glucosamine  (cytosol)
   Genes: ECs2440

93. Dihydropteridine reductase (DHPTDNR), EC 1.5.1.34
   6,7-Dihydropteridine + 3 H+ + NADPH -> NADP+ + 5,6,7,8-tetrahydropteridine  (cytosol)
   Genes: ECs0616 Closed in the default model.

94. Dihydropteridine reductase (NADH) (DHPTDNRN), EC 1.5.1.34
   6,7-Dihydropteridine + 3 H+ + NADH -> NAD+ + 5,6,7,8-tetrahydropteridine  (cytosol)
   Genes: ECs0616 Closed in the default model.

95. 2,5-diketo-D-gluconate reductase (DKGLCNR1)
   2,5-diketo-D-gluconate + H+ + NADPH -> 2-Dehydro-L-gulonate + NADP+  (cytosol)
   Genes: ECs0203 or ECs3896

96. 2-Dehydro-L-gulonate reductase to gluconate (NADH) (2DGULRGx)
   2-Dehydro-L-gulonate + H+ + NADH -> D-Gluconate + NAD+  (cytosol)
   Genes: ECs4438

97. Gluconokinase (GNK), EC 2.7.1.12
   ATP + D-Gluconate -> 6-Phospho-D-gluconate + ADP + H+  (cytosol)
   Genes: ECs4286

98. 2-Dehydro-L-gulonate reductase to gluconate (NADPH) (2DGULRGy)
   2-Dehydro-L-gulonate + H+ + NADPH -> D-Gluconate + NADP+  (cytosol)
   Genes: ECs4438

99. 2-dehydro-L-gulonate reductase (NADH) (2DGULRx)
   2-Dehydro-L-gulonate + H+ + NADH -> L-Idonate + NAD+  (cytosol)
   Genes: ECs4438

100. 2-dehydro-L-gulonate reductase (NADPH) (2DGULRy)
   2-Dehydro-L-gulonate + H+ + NADPH -> L-Idonate + NADP+  (cytosol)
   Genes: ECs4438

101. 2,5-diketo-D-gluconate reductase (NADH) (DKGLCNR2x)
   2,5-diketo-D-gluconate + H+ + NADH -> 5-Dehydro-D-gluconate + NAD+  (cytosol)
   Genes: ECs4438

102. 2,5-diketo-D-gluconate reductase (NADPH) (DKGLCNR2y), EC 1.1.1.215
   2,5-diketo-D-gluconate + H+ + NADPH -> 5-Dehydro-D-gluconate + NADP+  (cytosol)
   Genes: ECs4438

103. D(-)-tartrate dehydratase (DTARTD), EC 4.2.1.81
   D-tartrate -> H2O + Oxaloacetate  (cytosol)
   Genes: ECs2318

104. Fructose-1-phosphate kinase (FRUK), EC 2.7.1.56
   ATP + D-Fructose 1-phosphate -> ADP + D-Fructose 1,6-bisphosphate + H+  (cytosol)
   Genes: ECs3060

105. Fructoselysine 3-epimerase (FRULYSE)
   Psicoselysine <-> Fructoselysine  (cytosol)
   Genes: ECs4223

106. Fructoselysine Kinase (FRULYSK)
   ATP + Fructoselysine -> ADP + Fructoselysine Phosphate + H+  (cytosol)
   Genes: ECs4224

107. Glycerol-2-phosphate phosphatase (G2PP), EC 3.1.3.19
   Glycerol 2-phosphate + H2O -> Glycerol + Phosphate  (cytosol)
   Genes: ECs3399

108. Glycerol 2-phosphate phosphatase (periplasmic) (G2PPpp), EC 3.1.3.19
   Glycerol 2-phosphate + H2O -> Glycerol + Phosphate  (periplasm)
   Genes: ECs5037

109. Galactarate dehydratase (GALCTD), EC 4.2.1.42
   D-Galactarate -> 5-Dehydro-4-deoxy-D-glucarate + H2O  (cytosol)
   Genes: ECs4006

110. 5-dehydro-4-deoxyglucarate aldolase (GLCRAL), EC 4.1.2.20
   5-Dehydro-4-deoxy-D-glucarate -> 2-Hydroxy-3-oxopropanoate + Pyruvate  (cytosol)
   Genes: ECs4004

111. Hydroxypyruvate isomerase (HPYRI), EC 5.3.1.22
   Hydroxypyruvate <-> 2-Hydroxy-3-oxopropanoate  (cytosol)
   Genes: ECs0569

112. Tartronate semialdehyde reductase (TRSARr), EC 1.1.1.60
   2-Hydroxy-3-oxopropanoate + H+ + NADH <-> (R)-Glycerate + NAD+  (cytosol)
   Genes: ECs0570 or ECs4003

113. L-galactonate oxidoreductase (GALCTLO), EC 1.1.1.
   L-Galactonate + NAD+ -> H+ + NADH + D-Tagaturonate  (cytosol)
   Genes: ECs5318

114. Glucuronate isomerase (D-galacturonate) (GUI2), EC 5.3.1.12
   D-Galacturonate <-> D-Tagaturonate  (cytosol)
   Genes: ECs3974

115. Tagaturonate reductase (TAGURr), EC 1.1.1.58
   D-Altronate + NAD+ <-> H+ + NADH + D-Tagaturonate  (cytosol)
   Genes: ECs2128

116. Glucarate dehydratase (GLCRD), EC 4.2.1.40
   D-Glucarate -> 5-Dehydro-4-deoxy-D-glucarate + H2O  (cytosol)
   Genes: ECs3648 or ECs3647

117. Aldose-1-epimerase (GALM2pp), EC 5.1.3.3
   Beta D-Galactose -> D-Galactose  (periplasm)
   Genes: ECs0784

118. A-galactosidase (melibiose) (GALS3), EC 3.2.1.22
   H2O + Melibiose -> D-Galactose + D-Glucose  (cytosol)
   Genes: ECs5101

119. Galactokinase (GALKr), EC 2.7.1.6
   ATP + D-Galactose <-> ADP + Alpha-D-Galactose 1-phosphate + H+  (cytosol)
   Genes: ECs2850 or ECs0785

120. Galactitol-1-phosphate dehydrogenase (GLTPD), EC 1.1.1.251
   Galactitol 1-phosphate + NAD+ <-> H+ + NADH + D-Tagatose 6-phosphate  (cytosol)
   Genes: ECs2894

121. Phosphofructokinase (PFK_2), EC 2.7.1.11, 2.7.1.144, 2.7.1.56
   ATP + D-Tagatose 6-phosphate -> ADP + H+ + D-Tagatose 1,6-biphosphate  (cytosol)
   Genes: ECs4841

122. L-fucose isomerase (FCI), EC 5.3.1.3
   L-Fucose <-> L-fuculose  (cytosol)
   Genes: ECs3662

123. L-fuculokinase (FCLK), EC 2.7.1.51
   ATP + L-fuculose -> ADP + L-Fuculose 1-phosphate + H+  (cytosol)
   Genes: ECs3663

124. Glucuronate isomerase (D-glucuronate) (GUI1), EC 5.3.1.12
   D-Glucuronate <-> D-Fructuronate  (cytosol)
   Genes: ECs3974

125. Mannonate oxidoreductase (MANAO), EC 1.1.1.57
   D-Mannonate + NAD+ <-> D-Fructuronate + H+ + NADH  (cytosol)
   Genes: ECs5282

126. Hydroxypyruvate reductase (NADH) (HPYRRx), EC 1.1.1.26, 1.1.1.29, 1.1.1.81
   H+ + Hydroxypyruvate + NADH -> (R)-Glycerate + NAD+  (cytosol)
   Genes: ECs1410 or ECs4438

127. Hydroxypyruvate reductase (NADPH) (HPYRRy), EC 1.1.1.79, 1.1.1.81
   H+ + Hydroxypyruvate + NADPH -> (R)-Glycerate + NADP+  (cytosol)
   Genes: ECs1410 or ECs4438

128. B-galactosidase (LACZ), EC 3.2.1.23, 3.2.1.108
   H2O + Lactose -> D-Galactose + D-Glucose  (cytosol)
   Genes: ECs0397

129. B-galactosidase (LACZpp), EC 3.2.1.23, 3.2.1.108
   H2O + Lactose -> D-Galactose + D-Glucose  (periplasm)
   Genes: ECs3019

130. D-mannonate hydrolyase (MNNH), EC 4.2.1.8
   D-Mannonate -> 2-Dehydro-3-deoxy-D-gluconate + H2O  (cytosol)
   Genes: ECs5281

131. 2-Oxobutanoate formate lyase (OBTFL), EC 2.3.1.54
   2-Oxobutanoate + CoA -> Formate + Propanoyl-CoA  (cytosol)
   Genes: ((ECs0985 and ECs0986) and ECs3445) or (ECs0985 and ECs0986) or (ECs0985 and ECs3994)

132. Formyl-CoA Transferase (FORCT), EC 2.8.3.16
   Formyl-CoA(4-) + Oxalate <-> Formate + Oxalyl-CoA  (cytosol)
   Genes: ECs3254

133. Oxalyl-CoA decarboxylase (OXCDC), EC 4.1.1.8
   H+ + Oxalyl-CoA -> CO2 + Formyl-CoA(4-)  (cytosol)
   Genes: ECs3253

134. Phosphoglycolate phosphatase (PGLYCP), EC 3.1.3.18
   2-Phosphoglycolate + H2O -> Glycolate + Phosphate  (cytosol)
   Genes: ECs4227

135. Phytase (periplasm) (PHYTSpp)
   6 H2O + Myo-Inositol hexakisphosphate -> Myo-Inositol + 6 Phosphate  (periplasm)
   Genes: ECs1136

136. Lyxose isomerase (LYXI), EC 5.3.1.-
   L-Lyxose -> L-Xylulose  (cytosol)
   Genes: ECs4830

137. L-xylulokinase (XYLK2), EC 2.7.1.53
   ATP + L-Xylulose -> ADP + H+ + L-Xylulose 5-phosphate  (cytosol)
   Genes: ECs0067

138. Phosphomannomutase (PMANM), EC 5.4.2.8
   D-Mannose 1-phosphate <-> D-Mannose 6-phosphate  (cytosol)
   Genes: ECs2853

139. Mannose 6-phosphate phosphatase (MN6PP)
   H2O + D-Mannose 6-phosphate -> D-Mannose + Phosphate  (cytosol)
   Genes: ECs0899

140. Hexokinase (D-mannose:ATP) (HEX4), EC 2.7.1.1, 2.7.1.7
   ATP + D-Mannose -> ADP + H+ + D-Mannose 6-phosphate  (cytosol)

141. Malate decarboxylating oxidoreductase (decarboxylating) (MALDDH), EC 1.1.1.83
   D-Malate + NAD+ -> CO2 + NADH + Pyruvate  (cytosol)
   Genes: ECs2509

142. Phosphopentomutase 2 (deoxyribose) (PPM2), EC 5.4.2.7
   2-Deoxy-D-ribose 1-phosphate <-> 2-Deoxy-D-ribose 5-phosphate  (cytosol)
   Genes: ECs5342

143. Deoxyribose-phosphate aldolase (DRPA), EC 4.1.2.4
   2-Deoxy-D-ribose 5-phosphate -> Acetaldehyde + Glyceraldehyde 3-phosphate  (cytosol)
   Genes: ECs5340

144. Phenylpropanoate Dioxygenase (PPPNDO), EC 1.14.12.19
   H+ + NADH + O2 + Phenylpropanoate -> Cis-3-(3-carboxyethyl)-3,5-cyclohexadiene-1,2-diol + NAD+  (cytosol)
   Genes: ECs3404 and ECs3405 and ECs3406 and ECs3408

145. 2,3-dihydroxyphenylpropionate dehydrogenase (DHPPD), EC 1.3.1.87
   Cis-3-(3-carboxyethyl)-3,5-cyclohexadiene-1,2-diol + NAD+ -> 3-(2,3-Dihydroxyphenyl)propanoate + H+ + NADH  (cytosol)
   Genes: ECs3407

146. Ribose 1-phosphokinase (R1PK)
   ATP + Alpha-D-Ribose 1-phosphate -> ADP + H+ + D-Ribose 1,5-bisphosphate  (cytosol)

147. Ribose-1,5-bisphosphokinase (R15BPK), EC 2.7.4.23
   ATP + D-Ribose 1,5-bisphosphate -> ADP + 5-Phospho-alpha-D-ribose 1-diphosphate  (cytosol)
   Genes: ECs5077

148. Ribose 5-phosphate phosphatase (R5PPpp)
   H2O + Alpha-D-Ribose 5-phosphate -> Phosphate + D-Ribose  (periplasm)
   Genes: ECs5037

149. L(+)-tartrate dehydratase (TARTD), EC 4.2.1.32
   L-tartrate -> H2O + Oxaloacetate  (cytosol)
   Genes: ECs3944 and ECs3945

150. Taurine dioxygenase (TAUDO), EC 1.14.11.17
   2-Oxoglutarate + O2 + Taurine -> Aminoacetaldehyde + CO2 + H+ + Sulfite + Succinate  (cytosol)
   Genes: ECs0422

151. Alpha,alpha-trehalase (periplasm) (TREHpp), EC 3.2.1.28
   H2O + Trehalose -> 2 D-Glucose  (periplasm)
   Genes: treA

152. UDP-N-acetyl-D-galactosamine pyrophosphohydrolase (periplasm) (UACGALPpp), EC 3.6.1.45
   H2O + UDP-N-acetyl-D-galactosamine -> N-Acetyl-D-galactosamine 1-phosphate + 2 H+ + UMP  (periplasm)
   Genes: ECs0533

153. N-acetyl-D-galactosamine 1-phosphatase (periplasm) (ACGAL1PPpp), EC 3.1.3.10
   N-Acetyl-D-galactosamine 1-phosphate + H2O -> N-Acetyl-D-galactosamine + Phosphate  (periplasm)

154. UDP-N-acetyl-D-glucosamine pyrophosphohydrolase (periplasm) (UACGAMPpp), EC 3.6.1.45
   H2O + UDP-N-acetyl-D-glucosamine -> N-Acetyl-D-glucosamine 1-phosphate + 2 H+ + UMP  (periplasm)
   Genes: ECs0533

155. N-acetyl-D-glucosamine 1-phosphatase (periplasm) (ACGAM1PPpp), EC 3.1.3.10
   N-Acetyl-D-glucosamine 1-phosphate + H2O -> N-Acetyl-D-glucosamine + Phosphate  (periplasm)

156. UDPgalactose pyrophosphohydrolase (UDPGALPpp), EC 3.6.1.45
   H2O + UDPgalactose -> Alpha-D-Galactose 1-phosphate + 2 H+ + UMP  (periplasm)
   Genes: ECs0533

157. D-galactose 1-phosphatase (GAL1PPpp), EC 3.1.3.94
   Alpha-D-Galactose 1-phosphate + H2O -> D-Galactose + Phosphate  (periplasm)
   Genes: ECs1158

158. L-rhamnose isomerase (RMI), EC 5.3.1.14
   L-Rhamnose <-> L-Rhamnulose  (cytosol)
   Genes: ECs4830

159. Rhamnulokinase (RMK), EC 2.7.1.5
   ATP + L-Rhamnulose -> ADP + H+ + L-Rhamnulose 1-phosphate  (cytosol)
   Genes: ECs4831

160. UDPglucose pyrophosphohydrolase (UDPGPpp), EC 3.6.1.8, 3.6.1.45, 3.6.1.9
   H2O + UDPglucose -> D-Glucose 1-phosphate + 2 H+ + UMP  (periplasm)
   Genes: ECs0533

161. Uridine hydrolase (URIH), EC 3.2.2.3
   H2O + Uridine -> D-Ribose + Uracil  (cytosol)
   Genes: ECs3054 or ECs0690 or ECs0033

162. UDP-D-glucuronate pyrophosphohydrolase (periplasm) (UGLCURPpp)
   H2O + UDP-D-glucuronate -> D-Glucuronate 1-phosphate + 2 H+ + UMP  (periplasm)
   Genes: ECs0533

163. Glucuronate 1-phosphate phosphatase (periplasm) (GUR1PPpp)
   D-Glucuronate 1-phosphate + H2O -> D-Glucuronate + Phosphate  (periplasm)

164. Xylose isomerase (XYLI1), EC 5.3.1.5
   D-Xylose <-> D-Xylulose  (cytosol)
   Genes: ECs4448

165. Xylulokinase (XYLK), EC 2.7.1.17
   ATP + D-Xylulose -> ADP + H+ + D-Xylulose 5-phosphate  (cytosol)
   Genes: ECs0067 or ECs4447

166. D Tagatose 1 phosphate kinase (TAG1PK)
   ATP + D-Tagatose-1-phosphate -> ADP + H+ + D-Tagatose 1,6-biphosphate  (cytosol)
   Genes: ECs2429

167. Chitobiose-6-phosphate hydrolase (CHITPH)
   Chitobiose-6-phosphate + H2O -> N-Acetyl-D-glucosamine 6-phosphate + N-Acetyl-D-glucosamine  (cytosol)
   Genes: ECs2440 Closed in the default model.

168. Sucrose hydrolyzing enzyme (SUCR), EC 3.2.1.26, 3.2.1.10, 2.4.1.9, 2.4.1.10, 3.2.1.48, 3.2.1.20, 2.4.1.4
   H2O + Sucrose -> D-Fructose + D-Glucose  (cytosol)
   Genes: ECs3243

169. L-fucose isomerase (ARABDI), EC 5.3.1.3
   D Arabinose <-> D-Ribulose  (cytosol)
   Genes: ECs3662

170. Galactosamine-6-phosphate isomerase (ACGAL6PI)
   N Acetyl D galactosamine 6 phosphate -> D-Tagatose 6-phosphate  (cytosol)
   Genes: agaI

171. Gamma-glutamyl-gamma aminobutyric acid dehydrogenase (GGGABADr), EC 1.2.1.-
   Gamma-glutamyl-gamma-butyraldehyde + H2O + NADP+ <-> Gamma-glutamyl-gamma aminobutyric acid + 2 H+ + NADPH  (cytosol)
   Genes: ECs1877

172. Gamma-glutamyl-gamma-aminobutyric acid hydrolase (GGGABAH), EC 3.5.1.94
   Gamma-glutamyl-gamma aminobutyric acid + H2O -> 4-Aminobutanoate + L-Glutamate  (cytosol)
   Genes: ECs1875

173. Gamma glutamyl putrescine synthase (GGPTRCS), EC 6.3.1.11
   ATP + L-Glutamate + Putrescine -> ADP + Gamma-glutamyl-putrescine + H+ + Phosphate  (cytosol)
   Genes: ECs1874

174. Gamma glutamyl putrescine oxidase (GGPTRCO)
   Gamma-glutamyl-putrescine + H2O + O2 -> Gamma-glutamyl-gamma-butyraldehyde + Hydrogen peroxide + Ammonium  (cytosol)
   Genes: ECs1878